echinocystic acid
Rattus norvegicus, Comparative Toxicogenomics Database, MeSH C022999

Interactions in context:
- echinocystic acid affects the reaction [Isoproterenol affects the expression of BCL2 mRNA] (PMID 19573579)
